EC 1.3.8.13: crotonobetainyl-CoA reductase (BRENDA)
Reaction: gamma-butyrobetainyl-CoA + electron-transfer flavoprotein = crotonobetainyl-CoA + reduced electron-transfer flavoprotein
Class: Oxidoreductases > Acting on the CH-CH group of donors > With a flavin as acceptor
Synonyms: caiA, crotonobetaine reductase
BRENDA pathways: carnitine metabolism
MetaCyc pathways: L-carnitine degradation I

Engemann, C.; Elssner, T.; Pfeifer, S.; Krumbholz, C.; Maier, T.; Kleber, H.P. Identification and functional characterisation of genes and corresponding enzymes involved in carnitine metabolism of Proteus sp. (2005), Arch. Microbiol., 183, 176-189.
Organisms: Proteus sp., Proteus sp. LE138
Protein: caiA (Q8GB20) [Proteus sp., Proteus sp. LE138]
Natural substrates and products: crotonobetainyl-CoA + reduced electron-transfer flavoprotein => gamma-butyrobetainyl-CoA + electron-transfer flavoprotein [Proteus sp., Proteus sp. LE138]
Substrates and products: crotonobetainyl-CoA + reduced benzylviologen => gamma-butyrobetainyl-CoA + oxidized benzylviologen [Proteus sp., Proteus sp. LE138]
Specific activity: 6.35 µmol/min/mg (pH not specified in the publication, temperature not specified in the publication) [Proteus sp.]
Subunits: tetramer (4 * 41800, SDS-PAGE) [Proteus sp.]
Molecular weight: 41800 Da [Proteus sp.]; 166000 Da (gel filtration) [Proteus sp.]
Cloning: expression in Escherichia coli [Proteus sp.]

Roth, S.; Jung, K.; Jung, H.; Hommel, R.; Kleber, H. Crotonobetaine reductase from Escherichia coli - a new inducible enzyme of anaerobic metabolization of L(-)-carnitine (1994), Antonie van Leeuwenhoek, 65, 63-69.
Organisms: Escherichia coli
Protein: caiA (P60584)
Substrates and products: crotonobetaine + reduced benzylviologen -> gamma-butyrobetaine + oxidized benzylviologen; gamma-butyrobetainyl-CoA + electron-transfer flavoprotein -> crotonobetainyl-CoA + reduced electron-transfer flavoprotein
Inhibitors (-): 2-mercaptoethanol (6.6 mM, 48% inhibition); choline (200 mM, about 50% residual activity); Cu2+ (1 mM, 100% inhibition); D-carnitine; dithioerythritol (6.6 mM, 85% inhibition); EDTA (3.3 mM, 32% inhibition); Fe2+ (1 mM, 94% inhibition); gamma-butyrobetaine (competitive, 100 mM, complete loss of activity); glutathione (6.6 mM, 67% inhibition); Hg2+ (1 mM, 97% inhibition); Tris-HCl; Zn2+ (1 mM, 58% inhibition)
Ki: 0.03 mM for gamma-butyrobetaine (pH 8.0, 37°C)
KM: 10.7 mM for crotonobetaine (pH 8.0, 37°C)
Expression: inducible enzyme detectable only in cells grown anaerobically in the presence of L-carnitine or crotonobetaine as inducers; up-regulated (fumarate causes a stimulation of growth and an increased expression of crotonobetaine reductase)
Localisation: cytoplasm
pH optimum: Tris-HCl buffer is inhibitory; 7.8 (potassium phosphate buffer)
Temperature optimum: 40-45 °C
Names used: caiA; crotonobetaine reductase

Elssner, T.; Hennig, L.; Frauendorf, H.; Haferburg, D.; Kleber, H.P. Isolation, identification, and synthesis of gamma-butyrobetainyl-CoA and crotonobetainyl-CoA, compounds involved in carnitine metabolism of E. coli (2000), Biochemistry, 39, 10761-10769.
Organisms: Escherichia coli
Protein: caiA (P60584)
Substrates and products: crotonobetainyl-CoA + reduced benzylviologen => gamma-butyrobetainyl-CoA + oxidized benzylviologen

Preusser, A.; Wagner, U.; Elssner, T.; Kleber, H.P. Crotonobetaine reductase from Escherichia coli consists of two proteins (1999), Biochim. Biophys. Acta, 1431, 166-178.
Organisms: Escherichia coli
Protein: caiA (P60584)
Substrates and products: crotonobetaine + reduced benzylviologen -> gamma-butyrobetaine + oxidized benzylviologen; presence of L-carnitine dehydratase is required for enzymatic activity
Cofactors: FAD (contains non-covalently bound FAD in a molar ratio of 1:1)
Specific activity: 233 µmol/min/mg (pH 7.5, 22°C)
Function: physiological function (presence of L-carnitine dehydratase is required for enzymatic activity. In the crotonobetaine reductase reaction one dimer of L-carnitine dehydratase associates with one tetramer of crotonobetaine reductase. A further low-molecular-mass effector described for the L-carnitine dehydratase is also necessary for crotonobetaine reductase activity)
Subunits: tetramer (4 * 41500, SDS-PAGE)
Molecular weight: 41500 Da (4 * 41500, SDS-PAGE); 164400 Da (gel filtration)
pI: 5.6
Names used: caiA

Engemann, C.; Kleber, H.P. Epigenetic regulation of carnitine metabolising enzymes in Proteus sp. under aerobic conditions (2001), FEMS Microbiol. Lett., 196, 1-6.
Organisms: Proteus sp., Proteus sp. LE138
Protein: caiA (Q8GB20) [Proteus sp., Proteus sp. LE138]
Inhibitors (-): choline (350 mM, 74% residual activity) [Proteus sp.]; D-glucose (350 mM, complete loss of activity) [Proteus sp.]; gamma-butyrobetaine (350 mM, complete loss of activity) [Proteus sp.]
Expression: down-regulated (gamma-butyrobetaie and glucose repress carnitine metabolism) [Proteus sp.]; up-regulated (crotonobetaine and L-carnitine induce enzymes of carnitine metabolism) [Proteus sp.]

Walt, A.; Kahn, M. The fixA and fixB genes are necessary for anaerobic carnitine reduction in Escherichia coli (2002), J. Bacteriol., 184, 4044-4047.
Organisms: Escherichia coli
Function: physiological function (mutants lacking fixA and fixB proteins are unable to use carnitine anaerobically as the sole terminal electron acceptor and that these mutants are unable to metabolize carnitine to gamma-butyrobetaine. FixA and FixB proteins may be involved in bringing reductant to crotonobetainyl-CoA reductase CaiA)